N-(2,4-difluorophenyl)-N'-(4-((6,7-dimethoxy-4-quinolyl)oxy)-2-fluorophenyl)urea
Rattus norvegicus, Comparative Toxicogenomics Database, MeSH C499138

Effects on cell and tissue processes:
- [N-(2,4-difluorophenyl)-N'-(4-((6,7-dimethoxy-4-quinolyl)oxy)-2-fluorophenyl)urea co-treated with 3-(4-dimethylamino-naphthalen-1-ylmethylene)-1,3-dihydro-indol-2-one] inhibits the reaction [VEGFD protein results in increased cell population proliferation], in Myofibroblasts, Cells, Cultured (PMID 26724950)
- N-(2,4-difluorophenyl)-N'-(4-((6,7-dimethoxy-4-quinolyl)oxy)-2-fluorophenyl)urea inhibits the reaction [VEGFD protein results in increased cell population proliferation], in Myofibroblasts, Cells, Cultured (PMID 26724950)
- [N-(2,4-difluorophenyl)-N'-(4-((6,7-dimethoxy-4-quinolyl)oxy)-2-fluorophenyl)urea co-treated with 3-(4-dimethylamino-naphthalen-1-ylmethylene)-1,3-dihydro-indol-2-one] inhibits the reaction [VEGFD protein results in increased collagen biosynthetic process], in Myofibroblasts, Cells, Cultured (PMID 26724950)
- N-(2,4-difluorophenyl)-N'-(4-((6,7-dimethoxy-4-quinolyl)oxy)-2-fluorophenyl)urea inhibits the reaction [VEGFD protein results in increased collagen biosynthetic process], in Myofibroblasts, Cells, Cultured (PMID 26724950)
